NMI (Homo sapiens): relations recorded in Comparative Toxicogenomics Database
Gene-to-gene relations here were derived automatically, often by joining two papers through a shared chemical. They need not mean that one gene acts on the other.

NMI has its expression controlled by NOG [PMID 27188386]; TGFB1 [PMID 30165855].
NMI is affected by (-)-epigallocatechin 3-gallate [PMID 22079256]; 17beta-estradiol [PMID 19619570, 21185374, 30165855, 32145629]; 2,3,7,8-tetrachlorodibenzodioxine [PMID 16704738, 19619570, 20106945, 21632981, 33387578]; 5-azacytidine [PMID 21245298]; Resveratrol [PMID 23557933]; all-trans-retinoic acid [PMID 16140955, 33167477]; bathocuproine disulfonic acid [PMID 15477007]; belinostat [PMID 26272509, 27188386]; benzo[a]pyrene [PMID 22316170, 27901495, 30453624]; benzo[a]pyrene diol epoxide I [PMID 20382639]; birabresib [PMID 35486664]; bis(2-ethylhexyl) phthalate [PMID 31163220]; bisphenol A [PMID 25181051, 31715268]; butyric acid [PMID 34581912]; chromium(6+) [PMID 30690063]; copper(II) sulfate [PMID 19549813]; cyclosporin A [PMID 20106945]; dimethyl sulfoxide [PMID 24834073]; diuron [PMID 35967413]; dorsomorphin [PMID 27188386]; entinostat [PMID 26272509, 27188386]; hydrogen peroxide [PMID 20044591]; hydroquinone O-beta-D-glucopyranoside [PMID 17103032]; ionomycin [PMID 15477007]; nickel atom [PMID 24768652, 25583101].
NMI is affected by panobinostat [PMID 26272509, 27188386]; paracetamol [PMID 21420995, 33387578]; perfluorononanoic acid [PMID 32588087]; phenylmercury acetate [PMID 27188386]; phorbol 13-acetate 12-myristate [PMID 15477007]; potassium chromate [PMID 22079256, 22714537]; pyrrolidine dithiocarbamate [PMID 15477007]; quercetin [PMID 21632981]; thiophenes [PMID 16140955]; trichostatin A [PMID 24935251, 26272509, 27188386, 28542535]; triclosan [PMID 30510588]; valproic acid [PMID 23179753, 23527032, 24383497, 24935251, 26272509, 27188386 and 1 more]; vorinostat [PMID 27188386].